Type: synthetic organic

Targets:
- M1 receptor [Chrm1] (antagonist, selective; pKi 7.3-7.6; rat; PMID 8813552, 10323493)
- M2 receptor [Chrm2] (antagonist; pKi 5.3; rat; PMID 8813552)
- M3 receptor [Chrm3] (antagonist; pKi 6.2; rat; PMID 8813552)
- M4 receptor [Chrm4] (antagonist; pKi 6.2; rat; PMID 8813552)
- M5 receptor (antagonist; pKd 6.8; unknown; PMID 7808421)

Ligand: guanylpirenzepine